(+)-Gallocatechin
KEGG compound C12127
Also called: Gallocatechol

## Properties
  Formula: C15H14O7
  Exact mass: 306.0740
  Mol weight: 306.27

## Reactions
  Leucodelphinidin + NADPH + H+ <=> (+)-Gallocatechin + NADP+ + H2O (R06533, EC 1.17.1.3)

## Pathways
  Flavonoid biosynthesis (map00941)
  Biosynthesis of secondary metabolites (map01110)

## Classification
  Lipids > PK  Polyketides > PK12 Flavonoids > PK1202 Flavans, Flavanols and Leucoanthocyanidins
  Phytochemical compounds > Flavonoids > Flavonoids > Flavan 3-ols

## Cross-references
  CAS: 970-73-0
  PubChem: 14274
  LIPIDMAPS: LMPK12020002
  KNApSAcK: C00008817 C00035626
  NIKKAJI: J277.679K
